# RAB17 (RAB17, member RAS oncogene family)

Organism: Homo sapiens
Source: PhosphoSitePlus regulatory sites

Modified sites with a known effect (1):
- K68 sumoylation: DVGATSLkLEIWDTA | function: intracellular localization | PMID 30256711

Protein type: G protein; G protein, monomeric; G protein, monomeric, Rab
UniProt: Q9H0T7
